MNXR199237: allopregnanolone,NADPH---hemoprotein reductase:oxygen oxidoreductase (17alpha-hydroxylating)

Reaction: 3alpha,17alpha-dihydroxy-5alpha-pregnan-20-one (MNXM1132672) + [Oxidized NADPH---hemoprotein reductase] (MNXM729103) + H2O (WATER) = [Reduced NADPH---hemoprotein reductase] (MNXM728239) + 3alpha-hydroxy-5alpha-pregnan-20-one (MNXM734600) + O2 (MNXM735438)
Not balanced or not checked.
Compounds:
- 3alpha,17alpha-dihydroxy-5alpha-pregnan-20-one (MNXM1132672; chebi:194477), C21H34O3, charge 0, SMILES CC(=O)[C@@]1(O)CC[C@H]2[C@@H]3CC[C@H]4C[C@H](O)CC[C@]4(C)[C@H]3CC[C@@]21C
- [Oxidized NADPH---hemoprotein reductase] (MNXM729103; keggC:C03161)
- H2O (WATER; mnx:WATER), H2O, charge 0, SMILES [H]O[H]
- [Reduced NADPH---hemoprotein reductase] (MNXM728239; keggC:C03024)
- 3alpha-hydroxy-5alpha-pregnan-20-one (MNXM734600; chebi:50169), C21H34O2, charge 0, SMILES CC(=O)[C@H]1CC[C@H]2[C@@H]3CC[C@H]4C[C@H](O)CC[C@]4(C)[C@H]3CC[C@]12C
- O2 (MNXM735438; chebi:15379), O2, charge 0, SMILES O=O
EC numbers: 1.14.14.19 (steroid 17alpha-monooxygenase)

The same reaction in each source database:
- KEGG R13213 (allopregnanolone,NADPH---hemoprotein reductase:oxygen oxidoreductase (17alpha-hydroxylating)): Allopregnanolone + [Reduced NADPH---hemoprotein reductase] + Oxygen <=> 5alpha-Pregnane-3alpha,17alpha-diol-20-one + [Oxidized NADPH---hemoprotein reductase] + H2O
